Organism: Saccharomyces cerevisiae
Category: Metabolite Pathway / Metabolic

## Description
The biosynthesis of phenylalanine begins with chorismate interacting with chorismate mutase resulting in a prephenate. Prephenate reacts with a hydrogen ion through a prephenate dehydratase resulting in the release of water, carbon dioxide and 2-oxo-3-phenylpropanoate. The latter compound can be turn into phenylalanine through two different reversible reactions a) 2-oxo-3-phenylpropanoate reacts with alanine through a aromatic amino acid aminotransferase 2 resulting in the release of pyruvate and phenylalanine. b) 2-oxo-3-phenylpropanoate reacts with glutamic acid through a amino aci aminotransferase 1 resulting in the release of oxoglutaric acid and phenylalanine. The degradation of phenylalanine begins with the two previous reactions turning phenylalanine back ino 2-oxo-3-phenylpropanoate. The latter compound reacts with a phenylpyruvate carboxy lyase resulting in the release of phenylacetaldehyde. This latter compound reacts with a 2-phenylethanol dehydrogenase resulting in the release of 2-phenylethanol.

## Steps
1. Chorismate => Prephenate; catalyst: chorismate mutase (ARO7); EC 5.4.99.5
2. Prephenate + Hydrogen Ion => Water + Carbon dioxide + 2-Oxo-3-phenylpropanoic acid (Mixture oxo and keto); catalyst: Putative prephenate dehydratase (PHA2); EC 4.2.1.51
3. Hydrogen Ion + 2-Oxo-3-phenylpropanoic acid (Mixture oxo and keto) => Phenylacetaldehyde + Carbon dioxide; catalyst: pyruvate decarboxylase (PDC1, PDC5, PDC6); EC 4.1.1.-,4.1.1.1
4. NADH + Phenylacetaldehyde + Hydrogen Ion => 2-Phenylethanol + NAD; catalyst: alcohol dehydrogenase (ADH7, ADH6); EC 1.1.1.1
5. L-Alanine + 2-Oxo-3-phenylpropanoic acid (Mixture oxo and keto) <=> Pyruvic acid + L-Phenylalanine; catalyst: aromatic amino acid aminotransferase II (ARO9)
6. L-Glutamic acid + 2-Oxo-3-phenylpropanoic acid (Mixture oxo and keto) => Oxoglutaric acid + L-Phenylalanine; catalyst: Aromatic/aminoadipate aminotransferase 1 (ARO8); EC 2.6.1.39,2.6.1.57

## Proteins
Aromatic/aminoadipate aminotransferase 1 (ARO8, P53090); pyruvate decarboxylase 2 (PDC5, P16467); alcohol dehydrogenase subunit I (ADH7, P25377); Pyruvate decarboxylase isozyme 1 (PDC1, P06169); Pyruvate decarboxylase isozyme 3 (PDC6, P26263); alcohol dehydrogenase subunit 2 (ADH6, Q04894); aromatic amino acid aminotransferase II (ARO9, P38840); Putative prephenate dehydratase (PHA2, P32452); chorismate mutase (ARO7, P32178)

## Metabolites
2-Oxo-3-phenylpropanoic acid (Mixture oxo and keto); 2-Phenylethanol; Carbon dioxide; Chorismate; Hydrogen Ion; L-Alanine; L-Glutamic acid; L-Phenylalanine; NAD; NADH; Oxoglutaric acid; Phenylacetaldehyde; Prephenate; Pyruvic acid; Water

## References
PMID 1943992, PMID 9491083, PMID 9642265, PMID 9491082, PMID 6763508, PMID 12499363, PMID 12902239, PMID 15933030, PMID 2646272, PMID 9384560, PMID 9169875, PMID 7502583, PMID 9169873, PMID 24374639, PMID 8091229, PMID 9169869

Pathway: Phenylalanine Metabolism (SMP0002349, PW002437)